A KEGG ortholog group

[Functional classification]
* KEGG Orthology (KO) > Brite Hierarchies > Viral protein families > Viral proteins
* Enzymes > 2. Transferases > 2.3  Acyltransferases > 2.3.2  Aminoacyltransferases > 2.3.2.36  RING-type E3 ubiquitin transferase (cysteine targeting)
* Viral proteins > dsDNA viruses > Other herpesvirus

The ortholog described above: Rhadinovirus E3 ubiquitin-protein ligase MIR1
KEGG ortholog K26515
Symbol: K3
EC: 2.3.2.36

[References]
* Wang X et al. Ubiquitination of serine, threonine, or lysine residues on the cytoplasmic tail can induce ERAD of MHC-I by viral E3 ligase mK3. J Cell Biol 177:613-24 (2007) doi:10.1083/jcb.200611063
